ethyl glucuronide
Danio rerio, Comparative Toxicogenomics Database, MeSH C093924

Effects on cell and tissue processes:
- [[Polyvinyl Chloride results in increased abundance of Microplastics] which affects metabolic process] which results in increased abundance of ethyl glucuronide, in Intestines (PMID 39288879)
